Kinetic measurements of one enzymatic reaction
Mortierella alliacea: alpha-glucosidase (EC 3.2.1.20), agdA (Q876Z7). Source: Purification and characterization of a novel fungal alpha-glucosidase from Mortierella alliacea with high starch-hydrolytic activity (PMID 12506981).
  - forward direction; rate law Michaelis-Menten; pH 5, 37 °C; kcat/Km(Maltoheptaose) 1.18e+04 M^-1 s^-1, kcat 57.1 s^-1, Vmax 0.1117 g/(s g, concentration(unknown compound) 0.0082 mg/ml, Km(Maltoheptaose) 0.0049 M

Reaction: H2O + Maltoheptaose <-> alpha-D-Glucose + Maltohexaose (SABIO-RK)